1-bromohexane
Homo sapiens, Comparative Toxicogenomics Database, MeSH C118701

1-bromohexane results in increased expression of mRNA:
- ATF3, DNAJB4, GCLM (PMID 27965148)
